Type: chemical
Organism: Homo sapiens

Targets:
- [this chemical] down-regulates the activity of VCP by chemical inhibition. PMID 26565666

Regulator: CB-5083
Identifier: CID:73051434